Ligand: Prostacyclin (made or released through PTGIS)
Organism: Homo sapiens

Receptors in cell-cell communication lists:
1. PTGIR (Prostacyclin receptor): listed by CellPhoneDB v5; ligand-receptor